Pathway figure: Proposed model of functions of N-glycosylation in A
Paper: Protein Glycosylation in Aspergillus fumigatus Is Essential for Cell Wall Synthesis and Serves as a Promising Model of Multicellular Eukaryotic Development. Cheng Jin. Int J Microbiol. 2012;2012:654251. PMC3184424, F5

Caption: Proposed model of functions of N-glycosylation in A. fumigatus. Proteins that are required for cell wall synthesis or cell wall stress sensing require N-glycosylation for their proper folding, localization, and function. Disruption of N-glycosylation in A. fumigatus results in misfolding and degradation of these proteins, which thus causes cell wall defects and then leads to the activation of the Rho-type GTPases (Rsr1p/Bud1p-Cdc42p-Rho1p-) mediated CWI pathway to compensate for cell wall defects. Meanwhile activation of the CDC42 in the CWI pathway also activates SepA, an upstream component of actin rearrangement, leading to abnormalities in polarized growth.
